AURKB (aurora kinase B)
Homo sapiens, PhosphoSitePlus kinase-substrate dataset

Notation: residue and position, then seven residues on each side, with modifiable residues in lower case

Substrates (113):
- AHNAK (AHNAK nucleoprotein): T158 ItVtRRVtAytVDVT (in vitro)
- ARHGAP21 (Rho GTPase activating protein 21): S131 IIKVNGEsVIGKTYS in PDZ_6 (in vitro)
- ARHGAP23 (Rho GTPase activating protein 23): S127 LVkVNGEsVIGKTYS in PDZ_6 (in vitro)
- ATM (ATM serine/threonine kinase): S1403 CHkTKLKsILEILSk (in vivo and in vitro)
- ATXN10 (ataxin 10): S12 rPPPArLsGVMVPAP (in vivo and in vitro)
- AURKB (aurora kinase B): T16 PWPyGRQtAPsGLST (in vitro); S7 _MAQkENsyPWPyGR (in vitro); T232 APsLRRktMCGtLDy in Pkinase (in vivo and in vitro)
- BIRC5 (baculoviral IAP repeat containing 5): T34 FLEGCACtPERMAEA in BIR (in vitro); T117 kNkIAkEtNNkkkEF (in vivo and in vitro)
- CAVIN1 (caveolae associated protein 1): S300 SRDkLRksFtPDHVV in PTRF_SDPR (in vitro)
- CBX5 (chromobox 5): S92 SESNKRksNFsNsAD (in vivo and in vitro)
- CCDC86 (coiled-coil domain containing 86): S255 DRsKKRFsQMLQDkP in Cgr1 (in vitro)
- CDCA2 (cell division cycle associated 2): S977 EPGKRRKsFCIsTLA (in vivo and in vitro); S893 sETKVRRsTRLQKDL (in vivo and in vitro); S981 RRKsFCIsTLANTKA (in vivo and in vitro)
- CDCA5 (cell division cycle associated 5): S126 NPEAEsssKEGELDA in Sororin (in vivo and in vitro); T111 ktHsVPAtPtStPVP in Sororin (in vivo and in vitro); S139 DARDLEMsKKVRRsy in Sororin (in vivo and in vitro); S33 LRRsQRKsGsELPsI (in vivo and in vitro); S83 PRRsPRIsFFLEKEN (in vivo and in vitro); T159 LGsAStstPGRRsCF in Sororin (in vivo and in vitro); T151 RsysRLEtLGsASts in Sororin (in vivo and in vitro); S164 tstPGRRsCFGFEGL in Sororin (in vivo and in vitro); T115 VPAtPtStPVPNPEA in Sororin (in vivo and in vitro); S79 AVQsPRRsPRIsFFL (in vivo and in vitro)
- CDCA8 (cell division cycle associated 8): T278 QICssIRtHK_____ (in vitro); S154 PSKKRtQsIQGKGKG (in vitro); S165 KGKGKRssRANtVtP in Borealin (in vitro); S275 RLAQICssIRtHK__ in Borealin (in vitro); S219 YNIsGNGsPLADskE in Borealin (in vitro)
- CDT1 (chromatin licensing and DNA replication factor 1): T102 GQKIKKStPAAGQPP (in vitro); T358 PPATEkLtTAQEVLA (in vitro); S143 RVRALkAsAQDAGES (in vitro); T7 _MEQRRVtDFFARRR (in vitro)
- CENPA (centromere protein A): S7 _MGPRRRsRKPEAPR in Histone (in vitro)
- CHMP4C (charged multivesicular body protein 4C): S215 RRsRAAssQRAEEED (in vivo and in vitro); S210 MSSTARRsRAAssQR (in vivo and in vitro); S214 ARRsRAAssQRAEEE (in vivo and in vitro)
- CKAP2 (cytoskeleton associated protein 2): S628 FLtPVRRsRRLQEKT in CKAP2_C (in vivo and in vitro); T39 EHLLRRktLFAYKQE (in vitro)
- COBLL1 (cordon-bleu WH2 repeat protein like 1): S876 LQMQKRVsGHyVTSA (in vitro)
- DDA1 (DET1 and DDB1 associated 1): S33 kAsNRRPsVyLPTRE in DDA1 (in vitro)
- DDX3X (DEAD-box helicase 3 X-linked): S594 rSKssrFsGGFGArD (in vitro)
- DDX3Y (DEAD-box helicase 3 Y-linked): S592 RSKSNrFsGGFGArD (in vitro)
- DDX52 (DExD-box helicase 52): S22 kFDTRRFsADAArFQ (in vitro)
- DEK (DEK proto-oncogene): T67 KKKVERLtMQVssLQ (in vitro)
- DES (desmin): T17 RVssYRRtFGGAPGF in Filament_head (in vivo and in vitro); S60 VyQVsRtsGGAGGLG in Filament_head (in vivo and in vitro); S12 ysSSQRVssYRRtFG in Filament_head (in vivo and in vitro)
- DIAPH2 (diaphanous related formin 2): S820 HINNIKPsIIAVTLA in FH2 (in vitro); T882 KSADQKTtLLHFIAD in FH2 (in vitro); T66 ITSFRKStVKKEKPL (in vitro); S196 CLESLRVsLTSNPVS in Drf_GBD (in vivo and in vitro)
- DSN1 (DSN1 component of MIS12 kinetochore complex): S109 KETNRRksLHPIHQG in MIS13 (in vivo and in vitro); S100 RQsWRRAsMKETNRR in MIS13 (in vivo and in vitro)
- GBF1 (golgi brefeldin A resistant guanine nucleotide exchange factor 1): S174 ICFEMRLsELLRKSA in DCB (in vitro)
- GFAP (glial fibrillary acidic protein): S38 LGPGTRLsLARMPPP in Filament_head (in vivo and in vitro); S13 ItsAArrsyVSsGEM in Filament_head (in vivo and in vitro); T7 _MERRRItsAArrsy in Filament_head (in vivo and in vitro)
- H2BC11 (H2B clustered histone 11): Y83 EAsrLAHyNkrstIT in Histone (in vitro); S78 ErIAGEAsrLAHyNk in Histone (in vitro)
- H2BC12 (H2B clustered histone 12): Y83 EAsrLAHyNkrstIt in Histone (in vitro); S78 ErIAGEAsrLAHyNk in Histone (in vitro)
- H2BC14 (H2B clustered histone 14): Y83 EAsrLAHyNkrstIt in Histone (in vitro); S78 ErIAGEAsrLAHyNk in Histone (in vitro)
- H2BC15 (H2B clustered histone 15): Y83 EAsrLAHyNkrstIt in Histone (in vitro); S78 ErIAGEAsrLAHyNk in Histone (in vitro)
- H2BC17 (H2B clustered histone 17): Y83 EAsrLAHyNkrstIt in Histone (in vitro); S78 ErIAGEAsrLAHyNk in Histone (in vitro)
- H2BC18 (H2B clustered histone 18): S78 ErIAGEAsrLAHyNk in Histone (in vitro); Y83 EAsrLAHyNkrstIt in Histone (in vitro)
- H2BC19P (H2B clustered histone 19, pseudogene): Y83 EAsrLAHyNkRSTIT in Histone (in vitro); S78 ERIAGEAsrLAHyNk in Histone (in vitro)
- H2BC20P (H2B clustered histone 20, pseudogene): S78 ERIAGEAsrLAHyNk in Histone (in vitro); Y83 EAsrLAHyNkRSTIT in Histone (in vitro)
- H2BC21 (H2B clustered histone 21): Y83 EAsrLAHyNkrstIt in Histone (in vitro); S78 ErIAGEAsrLAHyNk in Histone (in vitro)
- H2BC3 (H2B clustered histone 3): S78 ErIAGEAsrLAHyNk in Histone (in vitro); Y83 EAsrLAHyNkrstIt in Histone (in vitro)
- H2BC4 (H2B clustered histone 4): S78 ErIAGEAsrLAHyNk in Histone (in vitro); Y83 EAsrLAHyNkrstIt in Histone (in vitro)
- H2BC5 (H2B clustered histone 5): Y83 EAsrLAHyNkrstIt in Histone (in vitro); S78 ErIAGEAsrLAHyNk in Histone (in vitro)
- H2BC9 (H2B clustered histone 9): Y83 EAsrLAHyNkrstIt in Histone (in vitro); S78 ErIAGEAsrLAHyNk in Histone (in vitro)
- H3-3A (H3.3 histone A): S10 tkQTARkstGGkAPR in Histone (in vivo and in vitro); S28 ATkAARksAPsTGGV in Histone (in vivo and in vitro)
- H3C1 (H3 clustered histone 1): S10 tkQtArkstGGkAPr in Histone (in vivo, pig kinase); T3 _____ArtkQtArks in Histone (in vivo); S10 tkQtArkstGGkAPr in Histone (in vivo and in vitro); S28 ATkAArksAPATGGV in Histone (in vivo and in vitro)
- HASPIN (histone H3 associated protein kinase): S93 RVPKDRPsLTVtPkR (in vivo and in vitro); S4 ____MAAsLPGPGsR (in vitro); S143 PPFPsRDsGRLsPDL (in vivo and in vitro); S108 WKLRARPsLtVtPRR (in vivo and in vitro)
- HDAC5 (histone deacetylase 5): S278 QKVAERRssPLLRRK (in vivo and in vitro)
- HMGN2 (high mobility group nucleosomal binding domain 2): S29 QRRsARLsAkPAPPk in HMG14_17 (in vivo and in vitro); S25 kDEPQRRsARLsAkP in HMG14_17 (in vivo and in vitro)
- HMGN5 (high mobility group nucleosome binding domain 5): S20 RQEPKRRsARLsAML in HMG14_17 (in vitro); S24 KRRsARLsAMLVPVt in HMG14_17 (in vitro)
- HNRNPU (heterogeneous nuclear ribonucleoprotein U): S14 NVkKLkVsELkEELk in SAP (in vivo); S26 ELkKRRLsDkGLkAE in SAP (in vivo)
- HSP90AB1 (heat shock protein 90 alpha family class B member 1): S452 stNRRRLsELLRyHt in HSP90 (in vitro); S255 PKIEDVGsDEEDDsG in HSP90 (in vitro)
- INCENP (inner centromere protein): S72 RRKKRRIsyVQDENR (in vitro); T494 kVVRPLRtFLHtVQR (in vitro); S894 RYHKRtssAVWNsPP (in vivo and in vitro); S899 tssAVWNsPPLQGAR (in vitro); S518 APRsVMKsFIKRNtP (in vitro); T892 KPRYHKRtssAVWNs (in vitro); T59 EPELMPKtPSQKNRR (in vitro); S893 PRYHKRtssAVWNsP (in vivo and in vitro)
- KIF20A (kinesin family member 20A): S878 RILRsRRsPLLKsGP (in vivo and in vitro)
- KIF23 (kinesin family member 23): S708 IRLRHRRsRsAGDRW in MKLP1_Arf_bdg (in vivo); S911 NGsRKRRsstVAPAQ (in vivo)
- KIF2C (kinesin family member 2C): S95 IQkQKRRsVNSkIPA (in vivo and in vitro); S115 RsRstRMstVSELRI (in vitro); S109 APkEsLRsRstRMst (in vitro); S111 kEsLRsRstRMstVS (in vitro); S192 VNsVRRKsCLVkEVE (in vitro)
- KIF4A (kinesin family member 4A): T799 PPKLRRRtFsLTEVR (in vivo and in vitro); S801 KLRRRtFsLTEVRGQ (in vitro)
- KNL1 (kinetochore scaffold 1): S24 RPVRRRHssILkPPR (in vivo and in vitro); S60 KKNSRRVsFADTIKV (in vivo and in vitro)
- KRT8 (keratin 8): T6 __MsIRVtQksykVs in Keratin_2_head (in vitro)
- LMO7 (LIM domain 7): S300 DMsyRRIsAVEPkTA in DUF4757 (in vitro); S751 kWKDRRksYtsDLQK in DUF4757 (in vitro)
- MAPRE3 (microtubule associated protein RP/EB family member 3): S176 MQTSGRLsNVAPPCI (in vivo and in vitro)
- MCL1 (MCL1 apoptosis regulator, BCL2 family member): T301 ITDVLVRtkRDWLVk in Bcl-2 (in vitro)
- MIS18A (MIS18 kinetochore protein A): S36 sLLGkrLsEDssRHQ (in vivo and in vitro)
- MISP (mitotic spindle positioning): S348 RRERGRPsLyVQRDI in AKAP2_C (in vitro)
- MKI67 (marker of proliferation Ki-67): S374 ytTGRREsVNLGkSE (in vitro); S538 EAPTKRksLVMHtPP in PP1_bind (in vitro)
- MPHOSPH10 (M-phase phosphoprotein 10): T332 KESLKRVtFALPDDA in Mpp10 (in vitro)
- MYBBP1A (MYB binding protein 1a): S1303 ARKKARLsLVIRsPs (in vivo and in vitro)
- MYH10 (myosin heavy chain 10): T1847 ANKLVRRtEKKLKEI in Myosin_tail_1 (in vivo and in vitro)
- MYL12B (myosin light chain 12B): S20 KRPQRAtsNVFAMFD (in vitro)
- NAGK (N-acetylglucosamine kinase): S76 RsLGLsLsGGDQEDA in BcrAD_BadFG (in vitro)
- NDC80 (NDC80 kinetochore complex component): T49 kLsINkPtsERkVsL (in vitro); S15 SGGAGRLsMQELrSQ (in vitro); S44 kPtFGkLsINkPtsE (in vivo and in vitro); S5 ___MKRSsVsSGGAG (in vitro); S55 PtsERkVsLFGkRts in Ndc80_HEC (in vivo and in vitro); S69 sGHGsRNsQLGIFss in Ndc80_HEC (in vitro)
- NELFE (negative elongation factor complex member E): S131 SRRPQRksLyEsFVS (in vitro)
- NFKBIA (NFKB inhibitor alpha): S262 QLTWGRPsTRIQQQL (in vitro); S32 LLDDRHDsGLDsMkD (in vitro); S63 PQEVPRGsEPWkQQL (in vitro)
- NINL (ninein like): S585 RLPKNRHsPSWsPDG (in vivo and in vitro); S448 QGYRERLsLLRSEVE (in vivo and in vitro); S185 WDSEDFGsPQKSCsP (in vivo and in vitro)
- NPM1 (nucleophosmin 1): S125 AVEEDAEsEDEEEED (in vivo and in vitro)
- NSUN2 (NOP2/Sun RNA methyltransferase 2): S139 SRKILRksPHLEkFH (in vivo and in vitro)
- NUDC (nuclear distribution C, dynein complex regulator): T40 FSFLRRktDFFIGGE in Nudc_N (in vitro)
- NUMA1 (nuclear mitotic apparatus protein 1): T2055 MAFsILNtPkkLGNs (in vitro); T1811 tRsARRRttQIINIt (in vitro); S2047 kQADRRQsMAFsILN (in vitro); S1969 QEtLRRAsMQPIQIA (in vitro)
- NUSAP1 (nucleolar and spindle associated protein 1): S240 VPPRGRLsVAstPIs in NUSAP (in vitro)
- PARD3 (par-3 family cell polarity regulator): S962 SSRsGREsVSTAsDQ (in vivo and in vitro)
- PKM (pyruvate kinase M1/2): T45 PPItARNtGIICtIG in PK (in vivo and in vitro)
- PLEC (plectin): T2886 PVRNRRLtVNEAVKE in Plectin (in vitro)
- PLEKHG6 (pleckstrin homology and RhoGEF domain containing G6): T544 SPStRPstPsLEGSQ (in vivo and in vitro); T620 LRRDPRLtFSTLELR (in vitro); S645 PQAPQRRsAPELPEG (in vitro); T540 QDRESPStRPstPsL (in vitro); S546 StRPstPsLEGSQSS (in vitro); S697 LRGQLPSsPTHADSA (in vitro); S543 ESPStRPstPsLEGS (in vitro)
- PLK1 (polo like kinase 1): T210 YDGERKktLCGtPNy in Pkinase (in vitro)
- PPHLN1 (periphilin 1): S110 RDGFRRksFyssHyA (in vitro)
- PRKDC (protein kinase, DNA-activated, catalytic subunit): S511 EsEDHRAsGEVRtGk in DNA-PKcs_N (in vitro)
- PRRC2C (proline rich coiled-coil 2C): S1013 NDRPVRRsGPIKKPV (in vitro)
- RACGAP1 (Rac GTPase activating protein 1): S387 ETGLYRIsGCDRTVK in RhoGAP (in vivo and in vitro); T249 WTRSRRktGtLQPWN (in vitro)
- RASSF1 (Ras association domain family member 1): S203 TsVRRRtsFYLPKDA in RA (in vivo and in vitro)
- RB1 (RB transcriptional corepressor 1): S780 strPPtLsPIPHIPr in Rb_C (in vitro)
- RBM14 (RNA binding motif protein 14): S618 LsDyrRLsEsQLsFR (in vitro); S649 HsDyArysGsyNDyL (in vitro)
- RBM3 (RNA binding motif protein 3): S147 QGGyDrysGGNyRDN (in vitro)
- RBMX (RNA binding motif protein X-linked): S326 GyGGsRDsysssRsD (in vitro)
- RBMXL1 (RBMX like 1): S326 GyGGsRDsysSSRsD (in vitro)
- RIF1 (replication timing regulatory factor 1): S2205 VNkVRRVsFADPIyQ (in vitro)
- RPL21 (ribosomal protein L21): S104 kHSKsRDsFLkRVKE (in vitro)
- RPL8 (ribosomal protein L8): S130 RGKLARAsGNyATVI in Ribosomal_L2_C (in vitro)
- RPRD1B (regulation of nuclear pre-mRNA domain containing 1B): S145 KATEEKKsLKRTFQQ (in vivo and in vitro)
- RPS10 (ribosomal protein S10): T118 GERPARLtrGEADRD (in vitro)
- RSL1D1 (ribosomal L1 domain containing 1): T312 KRQQARktAsVLskD (in vitro)
- RUNX3 (RUNX family transcription factor 3): T14 PSTSRRFtPPsPAFP (in vivo); T173 YHRAIkVtVDGPREP in Runt (in vivo)
- SEPTIN1 (septin 1): S320 RSKLSRQsAtEIPLP (in vitro); S312 PGARDRAsRSKLSRQ (in vitro); S253 PVRGRRysWGtVEVE in Septin (in vitro)
- SH2D4A (SH2 domain containing 4A): S261 REDYKRLsLGAQKGR (in vitro)
- SHCBP1 (SHC binding and spindle associated 1): S634 QIKKKRLsELGITQA (in vivo and in vitro)
- SSH3 (slingshot protein phosphatase 3): S37 SRLQRRQsFAVLRGA (in vitro)
- SSU72 (SSU72 homolog, RNA polymerase II CTD phosphatase): S3 _____MPssPLRVAV (in vitro); S19 CSSNQNRsMEAHNIL in Ssu72 (in vivo and in vitro); S4 ____MPssPLRVAVV (in vitro)
- SUPT16H (SPT16 homolog, facilitates chromatin remodeling subunit): T494 EEAkRRLtEQkGEQQ (in vitro)
- TP53 (tumor protein p53): S183 CPHHERCsDsDGLAP in P53 (in vivo and in vitro); S269 GNLLGRNsFEVRVCA in P53 (in vivo and in vitro); T284 CPGRDRRtEEENLrk in P53 (in vivo and in vitro); S215 DrNtFrHsVVVPyEP in P53 (in vivo and in vitro); T211 EYLDDrNtFrHsVVV in P53 (in vivo and in vitro)
- TP53BP1 (tumor protein p53 binding protein 1): S1342 GPLrGktsGtEPADF (in vivo and in vitro)
- USP13 (ubiquitin specific peptidase 13): S114 ALPkRRNsKIFLDLD (in vivo and in vitro)
- UTP3 (UTP3 small subunit processome component): S462 RKEEQRYsGELsGIR in Sas10 (in vitro)
- VIM (vimentin): S73 sAVrLrssVPGVRLL in Filament_head (in vivo and in vitro)
- WWC1 (WW and C2 domain containing 1): S539 tsLsPRSsLSsPSPP (in vivo and in vitro)
- YY1 (YY1 transcription factor): S184 GKKsGKksyLsGGAG (in vivo and in vitro)
- ZFYVE19 (zinc finger FYVE-type containing 19): S22 yAGCRRAsGFPALGR (in vitro)
- ZWINT (ZW10 interacting kinetochore protein): S262 MGRDPGVsFkAVGLQ in Zwint (in vivo and in vitro); T251 TRPQEQstGDTMGRD in Zwint (in vivo and in vitro); S250 PTRPQEQstGDTMGR in Zwint (in vivo and in vitro)
